Reaction: H2O + O2 + 1,3-Diaminopropane <-> NH3 + H2O2 + 3-Aminopropanal (SABIO-RK)
Pathways: beta-Alanine metabolism; Metabolic pathways
KEGG Reaction: R03139
MetaNetX Reaction: MNXR94687
Rhea Reaction: 30898
MetaCyc Reaction: RXN-6381

Nicotiana tabacum: primary-amine oxidase (EC 1.4.3.21), MPO1 (A4GZ88). Source: Cloning and characterization of a Nicotiana tabacum methylputrescine oxidase transcript (PMID 17174363).
  - 1,3-Diaminopropane + H2O + O2 => NH3 + H2O2 + 3-Aminopropanal; tissue root; rate law Michaelis-Menten; recombinant; pH 7.4, 37 °C; Km(1,3-Diaminopropane) 0.00035 ± 3e-05 M, Vmax 1.13e-08 ± 8e-10 katal
Nicotiana tabacum: primary-amine oxidase (EC 1.4.3.21), MPO1 (A4GZ88). Source: Molecular cloning of N-methylputrescine oxidase from tobacco (PMID 17283012).
  - 1,3-Diaminopropane + H2O + O2 => NH3 + H2O2 + 3-Aminopropanal; tissue root; recombinant; pH 7.4, 37 °C; Km(1,3-Diaminopropane) 0.000158 ± 9.5e-05 M, Vmax 6.66e-07 ± 8.6e-08 katal g^-1, concentration(1,3-Diaminopropane) 0 to 0.002 M